Data on one enzyme class from the literature (BRENDA) (part 1 of 9)
Reaction: (S)-dihydroorotate + a quinone = Orotate + a quinol

Reaction and mechanism:
- (S)-dihydroorotate + a quinone = orotate + a quinol (68% identity with type A enzyme of Lactococcus lactis, two-site non-classical ping-pong kinetic mechanism); Enterococcus faecalis [Marcinkeviciene 2000]
- (S)-dihydroorotate + a quinone = orotate + a quinol (different binding sites for dihydroorotate and the electron acceptor, two-site ping-pong mechanism. Cleavage site at R182 is conserved between the two major families of dihydroorotate dehydrogenases, it is positioned in a loop, which is crucial for catalysis but irrelevant for protein stability); Escherichia coli [Bjoernberg 1999]
- (S)-dihydroorotate + a quinone = orotate + a quinol (existence of 3 families differing in their selectivity for oxidizing substrates: 1A are soluble, containing FMN and use fumarate, 1B are soluble, one subunit contains an iron-sulfur center, FAD and reduces NAD+, family 2 enzymes are membrane-bound, contain FMN and are oxidized by ubiquinone. Mechanism consists of 3 reaction phases. Different binding-mechanisms for enzyme the reaction-steps are suggested); Escherichia coli [Palfey 2001]
- (S)-dihydroorotate + a quinone = orotate + a quinol (fourth step in biosynthesis of pyrimidines. Two domains: alpha/beta-barrel domain containing the active site, one alpha-helical domain that forms the opening of a tunnel leading to active site); Homo sapiens [Liu 2000]
- (S)-dihydroorotate + a quinone = orotate + a quinol (in liver, myocardium and skeletal muscle tissues the activity intensities vary from animal to animal, but are similar in ileum, colon and kidney cortex. Cardiac enzyme expresses a pronounced oxidase activity); Cavia porcellus, Mus musculus, Homo sapiens, Sus scrofa, Bos taurus, Rattus norvegicus [Loeffler 1996]
- (S)-dihydroorotate + a quinone = orotate + a quinol (one-site ping-pong mechanism, residues 129-137 form a flexible loop, responsible for substrate binding); Lactococcus lactis [Bjoernberg 1999]
- (S)-dihydroorotate + a quinone = orotate + a quinol (ping-pong mechanism); Escherichia coli, Neurospora crassa, Bos taurus [Bjoernberg 1999, Miller 1978, Hines 1989]
- (S)-dihydroorotate + a quinone = orotate + a quinol (soluble quinones as second substrate); Neurospora crassa [Miller 1978]
- (S)-dihydroorotate + a quinone = orotate + a quinol (the active base S175 and the hydrogen bonding network including residues T178 and F115 work together for efficient deprotonation of dihydroorotate); Escherichia coli [Kow 2009]
- (S)-dihydroorotate + a quinone = orotate + a quinol (two-site ping-pong mechanism); Arabidopsis thaliana [Ullrich 2002]
- (S)-dihydroorotate + a quinone = orotate + a quinol enzyme uses a stepwise mechanism for dihydroorotate oxidation; Escherichia coli [Fagan 2009]

Natural substrates and products:
- (S)-dihydroorotate + acceptor -> orotate + reduced acceptor (fourth step in synthesis of pyrimidine nucleotides); Escherichia coli, Lactococcus lactis [Rowland 2000, Bjoernberg 1999, Palfey 2001]
- (S)-dihydroorotate + acceptor -> orotate + reduced acceptor (reduction of a number of substrates: fumatate, coenzyme ubiquinone-0 and menadione); Enterococcus faecalis [Marcinkeviciene 2000]
- (S)-dihydroorotate + coenzyme Q -> orotate + reduced coenzyme Q; Plasmodium falciparum [Stocks 2014]
- (S)-dihydroorotate + decylubiquinone -> orotate + decylubiquinol; Homo sapiens [Petrovic 2020]
- (S)-dihydroorotate + ubiquinone -> orotate + ubiquinol; Homo sapiens [Madak 2018]
- (S)-dihydroorotate + ubiquinone -> orotate + ubiquinol (fourth enzyme in pyrimidine synthesis); Mus musculus, Homo sapiens, Rattus norvegicus [Ullrich 2001]
- (S)-dihydroorotate + ubiquinone -> orotate + ubiquinol (fourth step in synthesis of uridine 5'-monophosphate); Homo sapiens, Plasmodium falciparum [Copeland 1995, Krungkrai 1995]
- (S)-dihydroorotate + ubiquinone -> orotate + ubiquinol (six-step biosynthesis of pyrimidine uridine monophosphate); Homo sapiens, Rattus norvegicus [Bader 1998]
- (S)-dihydroorotate + ubiquinone => orotate + ubiquinol; Cavia porcellus, Sus scrofa, Bos taurus [Loeffler 1996]
- (S)-dihydroorotate + ubiquinone => orotate + ubiquinol (fourth enzyme in pyrimidine synthesis); Mus musculus, Homo sapiens, Rattus norvegicus [Loeffler 1996]
- dihydroorotate + acceptor -> orotate + reduced acceptor; Neurospora crassa [Miller 1978]
- dihydroorotate + acceptor -> orotate + reduced acceptor (fourth step in pyrimidine biosynthesis); Rattus norvegicus [Forman 1978]
- dihydroorotate + acceptor -> orotate + reduced acceptor (physiological electron acceptor: ubiquinone (aerobic conditions), menaquinone (anaerobic conditions)); Escherichia coli [Karibian 1978]
- L-dihydroorotate + FMN -> orotate + FMNH2; Plasmodium falciparum, Homo sapiens [Ojha 2010, Hail 2010, Phillips 2010]

Substrates and products:
- computational method to investigate potential proton relay pathways in the active site of the enzyme; Homo sapiens [Small 2006]
- enzyme has methylviologen-fumarate reductase activity; Trypanosoma cruzi [Takashima 2002]
- fumarate and NAD are inadequate electron acceptors for full-length DHODH and N-terminally truncated DHODH; Candida albicans [Zameitat 2006]
- fumarate is a poor electron acceptor; Toxoplasma gondii [Hortua Triana 2012]
- not substrate: 1-methyl-(S)-dihydroorotate, 3-methyl-dihydroorotate, 1,3-dimethyldihydroorotate; Bos taurus [Hines 1986]
- reduction of decylubiquinone (DUQ) is stoichiometrically equivalent to reduction of 2,6-ichloroindophenol (DCIP) resulting in the decrease in absorbance at 610 nm, which is measured; Homo sapiens [Petrovic 2020]
- (S)-dihydroorotate + 1,4-naphthoquinone -> orotate + 1,4-naphthoquinol; Toxoplasma gondii [Hortua Triana 2012]
- (S)-dihydroorotate + 1,4-naphthoquinone -> orotate + 1,4-naphthoquinol (50% of the activity with coenzyme Qd); Phytophthora infestans [Garavito 2019]
- (S)-dihydroorotate + 1,4-naphthoquinone -> orotate + 1,4-naphthoquinol (78% of the activity with coenzyme Qd); Solanum tuberosum [Garavito 2019]
- (S)-dihydroorotate + 2,3-dimethoxy-5-methyl-1,4-benzoquinone -> orotate + 2,3-dimethoxy-5-methyl-1,4-benzoquinol; Toxoplasma gondii [Hortua Triana 2012]
- (S)-dihydroorotate + 2,3-dimethoxy-5-methyl-6-(3-methyl-2-butenyl)-1,4-benzoquinone -> orotate + reduced 2,3-dimethoxy-5-methyl-6-(3-methyl-2-butenyl)-1,4-benzoquinone; Homo sapiens [Munier-Lehmann 2015]
- (S)-dihydroorotate + 2,5-dimethyl-p-benzoquinone -> orotate + 2,5-dimethyl-p-benzoquinol; Toxoplasma gondii [Hortua Triana 2012]
- (S)-dihydroorotate + 2,5-dimethyl-p-benzoquinone -> orotate + 2,5-dimethyl-p-benzoquinol (48% of the activity with coenzyme Qd); Phytophthora infestans [Garavito 2019]
- (S)-dihydroorotate + 2,5-dimethyl-p-benzoquinone -> orotate + 2,5-dimethyl-p-benzoquinol (67% of the activity with coenzyme Qd); Solanum tuberosum [Garavito 2019]
- (S)-dihydroorotate + 2,6-dichlorophenolindophenol -> orotate + reduced 2,6-dichlorophenolindophenol; Homo sapiens, Toxoplasma gondii [Walse 2008, Hegewald 2013, Zhu 2015, Munier-Lehmann 2015]
- (S)-dihydroorotate + 2,6-dihydrophenolindophenol -> orotate + reduced 2,6-dihydrophenolindophenol; Phytophthora infestans, Solanum tuberosum [Garavito 2019]
- (S)-dihydroorotate + 2,6-dihydrophenolindophenol <=> orotate + reduced 2,6-dihydrophenolindophenol; Escherichia coli [Shi 2004]
- (S)-dihydroorotate + 5,8-dihydroxy-1,4-naphthoquinone -> orotate + 5,8-dihydroxy-1,4-naphthoquinol (78% of the activity with coenzyme Qd); Solanum tuberosum [Garavito 2019]
- (S)-dihydroorotate + acceptor -> orotate + reduced acceptor (fumarate and menadione as electron acceptors); Enterococcus faecalis [Marcinkeviciene 2000]
- (S)-dihydroorotate + acceptor -> orotate + reduced acceptor (ubiquinone-6 tested as electron acceptor); Homo sapiens [Davis 1997]
- (S)-dihydroorotate + acceptor -> orotate + reduced acceptor (uses ubiquinone as electron acceptor); Escherichia coli [Palfey 2001]
- (S)-dihydroorotate + acceptor -> orotate + reduced acceptor (with ubiquinone-0, 2,6-dichlorophenolindophenol, menadione, decylubiquinone, fumarate and O2 as electron acceptor); Escherichia coli, Lactococcus lactis [Bjoernberg 1999]
- (S)-dihydroorotate + coenzyme Q0 -> orotate + reduced coenzyme Q0 (56% of the activity with coenzyme Qd); Phytophthora infestans [Garavito 2019]
- (S)-dihydroorotate + coenzyme Q0 -> orotate + reduced coenzyme Q0 (96% of the activity with coenzyme Qd); Solanum tuberosum [Garavito 2019]
- (S)-dihydroorotate + coenzyme Q1 -> orotate + reduced coenzyme Q1 (111% of the activity with coenzyme Qd); Phytophthora infestans [Garavito 2019]
- (S)-dihydroorotate + coenzyme Q1 -> orotate + reduced coenzyme Q1 (124% of the activity with coenzyme Qd); Solanum tuberosum [Garavito 2019]
- (S)-dihydroorotate + coenzyme Q10 -> orotate + reduced coenzyme Q10 (19% of the activity with coenzyme Qd); Solanum tuberosum [Garavito 2019]
- (S)-dihydroorotate + coenzyme Q10 -> orotate + reduced coenzyme Q10 (30% of the activity with coenzyme Qd); Phytophthora infestans [Garavito 2019]
- (S)-dihydroorotate + coenzyme Q2 -> orotate + reduced coenzyme Q2 (123% of the activity with coenzyme Qd); Solanum tuberosum [Garavito 2019]
- (S)-dihydroorotate + coenzyme Q6 -> orotate + reduced coenzyme Q6 (102% of the activity with coenzyme Qd); Solanum tuberosum [Garavito 2019]
- (S)-dihydroorotate + coenzyme Q6 -> orotate + reduced coenzyme Q6 (144% of the activity with coenzyme Qd); Phytophthora infestans [Garavito 2019]
- (S)-dihydroorotate + coenzyme Q7 <=> orotate + reduced coenzyme Q7; Bos taurus [Hines 1986]
- (S)-dihydroorotate + coenzyme Q9 -> orotate + reduced coenzyme Q9 (111% of the activity with coenzyme Qd); Solanum tuberosum [Garavito 2019]
- (S)-dihydroorotate + coenzyme Q9 -> orotate + reduced coenzyme Q9 (66% of the activity with coenzyme Qd); Phytophthora infestans [Garavito 2019]
- (S)-dihydroorotate + coenzyme Qd -> orotate + reduced coenzyme Qd; Phytophthora infestans, Solanum tuberosum [Garavito 2019]
- (S)-dihydroorotate + decylubiquinone -> orotate + decylubiquinol; Toxoplasma gondii [Hortua Triana 2012, Hegewald 2013]
- (S)-dihydroorotate + decylubiquinone -> orotate + reduced decylubiquinone; Homo sapiens [Zhu 2015, Rodriguez 2020]
- (S)-dihydroorotate + decylubiquinone <=> orotate + decylubiquinol; Rattus norvegicus, Drosophila melanogaster [Bader 1998, Loffler 2002]
- (S)-dihydroorotate + menadione <=> orotate + menadiol; Bos taurus [Hines 1986, Hines 1989]
- (S)-dihydroorotate + oxidized 2,6-dichloroindophenol -> orotate + reduced 2,6-dichloroindophenol; Toxoplasma gondii [Hegewald 2013]
- (S)-dihydroorotate + ubiquinone -> orotate + reduced ubiquinone; Rattus norvegicus [Hey-Mogensen 2014]
- (S)-dihydroorotate + ubiquinone -> orotate + ubiquinol; Homo sapiens, Mus musculus, Rattus norvegicus, Bos taurus [Copeland 1995, Ullrich 2001, Bader 1998, Hines 1986, Hines 1989, Knecht 1997]
- (S)-dihydroorotate + ubiquinone -> orotate + ubiquinol (decylubiquinone as electron acceptor); Homo sapiens [Bader 1998]
- (S)-dihydroorotate + ubiquinone -> orotate + ubiquinol (reaction studied with menadione, O2 and ferricyanide); Escherichia coli [Palfey 2001]
- (S)-dihydroorotate + ubiquinone -> orotate + ubiquinol (ubiquinone-6, ubiquinone-7, ubiquinone-9 and ubiquinone-10 maximize enzyme activity); Plasmodium falciparum [Krungkrai 1995]
- (S)-dihydroorotate + ubiquinone-0 <=> orotate + ubiquinol; Escherichia coli, Lactococcus lactis [Bjoernberg 1999]
- (S)-dihydroorotate + ubiquinone-30 -> orotate + ubiquinol-30; Toxoplasma gondii [Hortua Triana 2012]
- (S)-dihydroorotate + ubiquinone-50 -> orotate + ubiquinol-50; Toxoplasma gondii [Hortua Triana 2012]
- (S)-dihydroorotate + ubiquinone-50 <=> orotate + ubiquinol-50; Homo sapiens [Knecht 1996]
- benzyl-(S)-dihydroorotate + acceptor -> benzyl orotate + reduced acceptor; Bos taurus [Hines 1986]
- dihydroorotate + 2,3-dimethoxy-5-methyl-1,4-benzoquinone -> orotate + reduced 2,3-dimethoxy-5-methyl-1,4-benzoquinone; Candida albicans [Zameitat 2006]
- dihydroorotate + 2,5-dimethyl-p-benzoquinone -> orotate + reduced 2,5-dimethyl-p-benzoquinone (95% the rate of decylubiquinone, wild-type, 75% the rate of decylubiquinone, DELTA1-75 mutant); Arabidopsis thaliana [Ullrich 2002]
- dihydroorotate + 2,5-dimethylbenzoquinone -> orotate + reduced 2,5-dimethylbenzoquinone (84% of the rate with decylubiquinone); Drosophila melanogaster [Loffler 2002]
- dihydroorotate + 2,6-dichloroindophenol -> orotate + reduced 2,6-dichloroindophenol; Candida albicans [Zameitat 2006]
- dihydroorotate + 2,6-dichlorophenolindophenol -> orotate + reduced 2,6-dichlorophenolindophenol; Trypanosoma cruzi, Homo sapiens [Takashima 2002, Baumgartner 2006]
- dihydroorotate + 2,6-dichlorophenolindophenol -> orotate + reduced 2,6-dichlorophenolindophenol (33% of the rate with decylubiquinone); Drosophila melanogaster [Loffler 2002]
- dihydroorotate + acceptor -> orotate + reduced acceptor; Homo sapiens, Rattus norvegicus, Escherichia coli, Plasmodium falciparum [Loeffler 1996, Bader 1998, Knecht 1997, Davis 1996, Fagan 2006, Heikkilä 2007, Small 2006]
- dihydroorotate + acceptor -> orotate + reduced acceptor (acceptor (low activity): 1,4-naphthoquinone, 5,8-hydroxy-naphthoquinone, juglon, plumbagin, polyporic acid); Homo sapiens, Rattus norvegicus [Knecht 2000]
- dihydroorotate + acceptor -> orotate + reduced acceptor (acceptor coenzyme Q7); Bos taurus [Hines 1986]
- dihydroorotate + acceptor -> orotate + reduced acceptor (acceptor: 2,6-dichlorophenolindophenol); Rattus norvegicus, Neurospora crassa, Escherichia coli [Forman 1978, Miller 1978, Karibian 1978]
- dihydroorotate + acceptor -> orotate + reduced acceptor (acceptor: coenzyme Q6); Bos taurus [Hines 1986, Hines 1989]
- dihydroorotate + acceptor -> orotate + reduced acceptor (acceptor: fumarate, coenzyme Q10); Enterococcus faecalis [Marcinkeviciene 2000]
- dihydroorotate + acceptor -> orotate + reduced acceptor (acceptor: menadione); Enterococcus faecalis, Bos taurus [Marcinkeviciene 2000, Hines 1989]
- dihydroorotate + acceptor -> orotate + reduced acceptor (acceptor: menaquinone); Escherichia coli [Karibian 1978]
- dihydroorotate + acceptor -> orotate + reduced acceptor (acceptor: oxygen, slowly); Rattus norvegicus [Forman 1978]
- dihydroorotate + acceptor -> orotate + reduced acceptor (acceptor: quinones); Plasmodium falciparum, Neurospora crassa, Bos taurus [Krungkrai 1995, Miller 1978, Hines 1986]
- dihydroorotate + acceptor -> orotate + reduced acceptor (acceptor: ubiquinone); Rattus norvegicus, Escherichia coli, Solanum lycopersicum, Homo sapiens [Forman 1978, Karibian 1978, Miersch 1986, Knecht 1996]
- dihydroorotate + acceptor -> orotate + reduced acceptor (acceptors: e.g. phenazine methosulfate); Rattus norvegicus [Forman 1978]
- dihydroorotate + acceptor -> orotate + reduced acceptor (cytochrome b, cytochrome c, pyridine nucleotides (NAD+, NADP+) cannot serve as electron acceptors); Neurospora crassa [Miller 1978]
- dihydroorotate + acceptor -> orotate + reduced acceptor (mechanism and pH-dependence of reaction); Enterococcus faecalis [Marcinkeviciene 2000]
- dihydroorotate + acceptor -> orotate + reduced acceptor (not acceptor: oxygen); Neurospora crassa, Bos taurus [Miller 1978, Hines 1986]
- dihydroorotate + acceptor -> orotate + reduced acceptor (reaction intermediates, mechanism, pH-dependence of reaction); Escherichia coli [Palfey 2001]
- dihydroorotate + coenzyme Q -> orotate + reduced coenzyme Q (coenzyme OD possesses a decyl tail); Plasmodium falciparum [Deng 2009]
- dihydroorotate + coenzyme Q0 -> orotate + reduced coenzyme Q0; Homo sapiens, Schistosoma mansoni [Nonato 2019, Calil 2019]
- dihydroorotate + coenzyme Q1 -> orotate + reduced coenzyme Q1 (coenzyme Q1 possesses a prenyl tail); Plasmodium falciparum [Malmquist 2008]
- dihydroorotate + coenzyme QD -> orotate + reduced coenzyme QD (coenzyme QD possesses a decyl tail); Plasmodium falciparum [Malmquist 2008]
- dihydroorotate + CoQ0 -> orotate + reduced CoQo (102% the rate of decylubiquinone, wild-type, 67% the rate of decylubiquinone, DELTA1-75 mutant); Arabidopsis thaliana [Ullrich 2002]
- dihydroorotate + decylplastoquinone -> orotate + reduced decylplastoquinone (78% of the rate with decylubiquinone); Drosophila melanogaster [Loffler 2002]
- dihydroorotate + decylplastoquinone -> orotate + reduced decylplastoquinone (95% the rate of decylubiquinone, wild-type, 104% the rate of decylubiquinone, DELTA1-75 mutant); Arabidopsis thaliana [Ullrich 2002]
- dihydroorotate + decylubiquinone -> orotate + decylubiquinol; Eimeria tenella [Matsubayashi 2019]

Enzyme: EC 1.3.5.2: dihydroorotate dehydrogenase (quinone).
Class: Oxidoreductases > Acting on the CH-CH group of donors > With a quinone or related compound as acceptor
Synonyms: class 2 dihydroorotate dehydrogenases, DHO-DH, DHOD, DHODase, DHODH, dihydroorotate dehydrogenase, EC 1.3.99.11, ETH_00004975, hDHODH, HsDHODH, L-5,6-dihydroorotate:ubiquinone exidoreductase, PfDHODH
BRENDA pathways: pyrimidine metabolism
KEGG pathways: Pyrimidine metabolism
MetaCyc pathways: UMP biosynthesis I
Protein:
- Homo sapiens, Mus musculus, Rattus norvegicus, Bos taurus, Cavia porcellus, Sus scrofa, Neurospora crassa, Escherichia coli, Plasmodium falciparum, Trypanosoma cruzi, Plasmodium berghei, Plasmodium vivax, Toxoplasma gondii [Liu 2000, Davis 1997, Ullrich 2001, Loeffler 1996, Forman 1978, Miller 1978, Hines 1986, Hines 1989, Karibian 1978, McLean 2001, Leban 2004, Shi 2004, Baldwin 2005, Takashima 2002, Fagan 2006, Heikkilä 2007, Kow 2009, Deguchi 2008, Patel 2008, Baumann 2009, Hail 2010, Phillips 2010, Booker 2010, Gujjar 2009, Schaefer 2010]
- further papers [Bedingfield 2012, Hortua Triana 2012, Hegewald 2013, Hey-Mogensen 2014, Stocks 2014]
- U937 membranes; Homo sapiens [Bruneau 1998]
- expression in Escherichia coli; Drosophila melanogaster [Loffler 2002]
- family 1 enzyme A; Enterococcus faecalis [Marcinkeviciene 2000]
- family 2 enzyme; Escherichia coli [Rowland 2000, Bjoernberg 1999, Palfey 2001]
- mature trophozytes and schizonts; Plasmodium falciparum [Krungkrai 1995]
- only enzyme A; Lactococcus lactis [Bjoernberg 1999]
- recombinant protein; Homo sapiens, Rattus norvegicus [Bader 1998, Davis 1996, Knecht 2000]
- recombinant truncated enzyme; Homo sapiens [Baldwin 2002]
- recombinant wild-type enzyme and N-terminally truncated form; Rattus norvegicus [Hansen 2004]
- tomato, cultured cells; Solanum lycopersicum [Miersch 1986]
- truncated recombinant protein; Homo sapiens [Copeland 1995, Knecht 1996]
- DHOD (I7EMP0); Phytophthora infestans [Garavito 2019]
- DHODH (Q02127); Homo sapiens [Baumgartner 2006, Small 2006, Zameitat 2007, Walse 2008, Davies 2009, Bedingfield 2012, Nonato 2019, Petrovic 2020, Calil 2019, Madak 2018, Rodriguez 2020]
- Dhodh (Q63707); Rattus norvegicus [Knecht 1997]
- Dhodh (Q63707) (Dhodh (Q63707): Wistar rats, both sexes, 6 month); Rattus norvegicus [Loeffler 1996]
- G4VFD7; Schistosoma mansoni [Nonato 2019, Calil 2019]
- LOC102578881 (M1BCR0); Solanum tuberosum [Garavito 2019]
- PFF0160c (Q08210); Plasmodium falciparum [Heikkilä 2007, Malmquist 2008, Patel 2008, Deng 2009, Davies 2009, Ojha 2010, Phillips 2010, Booker 2010, Hartuti 2021]
- PFF0160c (Q08210) (expression in Escherichia coli); Plasmodium falciparum [Baldwin 2002]
- pyrD (B1X8P9); Escherichia coli [Couto 2011]
- pyrD (P0A7E1); Escherichia coli [Fagan 2009]
- PYRD (P32746); Arabidopsis thaliana [Ullrich 2002]
- Q02172; Homo sapiens [Zhu 2015, Munier-Lehmann 2015]
- U6KL66; Eimeria tenella [Matsubayashi 2019]
- URA9 (Q874I4); Candida albicans [Zameitat 2006]

References:
[Rowland 2000] Rowland, P.; Norager, S.; Jensen, K.F.; Larsen, S. Crystallization and preliminary x-ray studies of membrane-associated Escherichia coli dihydroorotate dehydrogenase (2000), Acta Crystallogr. Sect. D, 56, 659-661.
[Bjoernberg 1999] Bjoernberg, O.; Gruener, A.C.; Roepstorff, P.; Jensen, K.F. The activity of Escherichia coli dihydroorotate dehydrogenase is dependent on a conserved loop identified by sequence homology, mutagenesis, and limited proteolysis (1999), Biochemistry, 38, 2899-2908.
[Palfey 2001] Palfey, B.A.; Bjoernberg, O.; Jensen, K.F. Insight into the chemistry of flavin reduction and oxidation in Escherichia coli dihydroorotate dehydrogenase obtained by rapid reaction studies (2001), Biochemistry, 40, 4381-4390.
[Liu 2000] Liu, S.; Neidhardt, E.A.; Grossman, T.H.; Ocain, T.; Clardy, J. Structures of human dihydroorotate dehydrogenase in complex with antiproliferative agents (2000), Structure, 8, 25-33.
[Davis 1997] Davis, J.P.; Copeland, R.A. Histidine to alanine mutants of human dihydroorotate dehydrogenase. Identification of a brequinar-resistant mutant enzyme (1997), Biochem. Pharmacol., 54, 459-465.
[Copeland 1995] Copeland, R.A.; Davis, J.P.; Dowling, R.L.; Lombardo, D.; Murphy, K.B.; Patterson, T.A. Recombinant human dihydroorotate dehydrogenase: expression, purification, and characterization of a catalytically functional truncated enzyme (1995), Arch. Biochem. Biophys., 323, 79-86.
[Bruneau 1998] Bruneau, J.M.; Yea, C.M.; Spinella-Jaegle, S.; Fudali, C.; Woodward, K.; Robson, P.A.; Sautes, C.; Westwood, R.; Kuo, E.A.; Williamson, R.A.; Ruuth, E. Purification of human dihydro-orotate dehydrogenase and its inhibition by A77 1726, the active metabolite of leflunomide (1998), Biochem. J., 336, 299-303.
[Ullrich 2001] Ullrich, A.; Knecht, W.; Fries, M.; Loffler, M. Recombinant expression of N-terminal truncated mutants of the membrane bound mouse, rat and human flavoenzyme dihydroorotate dehydrogenase. A versatile tool to rate inhibitor effects? (2001), Eur. J. Biochem., 268, 1861-1868.
[Loeffler 1996] Loeffler, M.; Becker, C.; Wegerle, E.; Schuster, G. Catalytic enzyme histochemistry and biochemical analysis of dihydroorotate dehydrogenase/oxidase and succinate dehydrogenase in mammalian tissues, cells and mitochondria (1996), Histochem. Cell Biol., 105, 119-128.
[Bader 1998] Bader, B.; Knecht, W.; Fries, M.; Loffler, M. Expression, purification, and characterization of histidine-tagged rat and human flavoenzyme dihydroorotate dehydrogenase (1998), Protein Expr. Purif., 13, 414-422.
[Krungkrai 1995] Krungkrai, J. Purification, characterization and localization of mitochondrial dihydroorotate dehydrogenase in Plasmodium falciparum, human malaria parasite (1995), Biochim. Biophys. Acta, 1243, 351-360.
[Marcinkeviciene 2000] Marcinkeviciene, J.; Jiang, W.; Locke, G.; Kopcho, L.M.; Rogers, M.J.; Copeland, R.A. A second dihydroorotate dehydrogenase (Type A) of the human pathogen Enterococcus faecalis: expression, purification, and steady-state kinetic mechanism (2000), Arch. Biochem. Biophys., 377, 178-186.
[Forman 1978] Forman, H.J.; Kennedy, J. Mammalian dihydroorotate dehydrogenase: physical and catalytic properties of the primary enzyme (1978), Arch. Biochem. Biophys., 191, 23-31.
[Miller 1978] Miller, R.W. Dihydroorotate dehydrogenase (Neurospora) (1978), Methods Enzymol., 51, 63-69.
[Hines 1986] Hines, V.; Keys, L.D.; Johnston, M. Purification and properties of the bovine liver mitochondrial dihydroorotate dehydrogenase [published erratum appears in J Biol Chem 1987 Nov 5;262(31):15322] (1986), J. Biol. Chem., 261, 11386-11392.
[Hines 1989] Hines, V.; Johnston, M. Analysis of the kinetic mechanism of the bovine liver mitochondrial dihydroorotate dehydrogenase (1989), Biochemistry, 28, 1222-1226.
[Karibian 1978] Karibian, D. Dihydroorotate dehydrogenase (Escherichia coli) (1978), Methods Enzymol., 51, 58-63.
[Miersch 1986] Miersch, J.; Krauss, G.J.; Metzger, U. Properties and subcellular localization of dihydroorotate dehydrogenase in cells of tomato suspension culture (1986), J. Plant Physiol., 122, 55-66.
[Knecht 1996] Knecht, W.; Bergjohann, U.; Gonski, S.; Kirschbaum, B.; Loffler, M. Functional expression of a fragment of human dihydroorotate dehydrogenase by means of the baculovirus expression vector system, and kinetic investigation of the purified recombinant enzyme (1996), Eur. J. Biochem., 240, 292-301.
[Knecht 1997] Knecht, w.; Altekruse, D.; Rotgeri, A.; Gonski, S.; Loffler, M. Rat dihydroorotate dehydrogenase: isolation of the recombinant enzyme from mitochondria of insect cells (1997), Protein Expr. Purif., 10, 89-99.
[Davis 1996] Davis, J.P.; Cain, G.A.; Pitts, W.J.; Magolda, R.L.; Copeland, R.A. The immunosuppressive metabolite of leflunomide is a potent inhibitor of human dihydroorotate dehydrogenase (1996), Biochemistry, 35, 1270-1273.
[Knecht 2000] Knecht, W.; Henseling, J.; Loffler, M. Kinetics of inhibition of human and rat dihydroorotate dehydrogenase by atovaquone, lawsone derivatives, brequinar sodium and polyporic acid (2000), Chem. Biol. Interact., 124, 61-76.
[McLean 2001] McLean, J.E.; Neidhardt, E.A.; Grossman, T.H.; Hedstrom, L. Multiple inhibitor analysis of the brequinar and leflunomide binding sites on human dihydroorotate dehydrogenase (2001), Biochemistry, 40, 2194-2200.
[Leban 2004] Leban, J.; Saeb, W.; Garcia, G.; Baumgartner, R.; Kramer, B. Discovery of a novel series of DHODH inhibitors by a docking procedure and QSAR refinement (2004), Bioorg. Med. Chem. Lett., 14, 55-58.
[Ullrich 2002] Ullrich, A.; Knecht, W.; Piskur, J.; Loffler, M. Plant dihydroorotate dehydrogenase differs significantly in substrate specificity and inhibition from the animal enzymes (2002), FEBS Lett., 529, 346-350.
[Loffler 2002] Loffler, M.; Knecht, W.; Rawls, J.; Ullrich, A.; Dietz, C. Drosophila melanogaster dihydroorotate dehydrogenase: the N-terminus is important for biological function in vivo but not for catalytic properties in vitro (2002), Insect Biochem. Mol. Biol., 32, 1159-1169.
[Shi 2004] Shi, J.; Palfey, B.A.; Dertouzos, J.; Jensen, K.F.; Gafni, A.; Steel, D. Multiple states of the Tyr318Leu mutant of dihydroorotate dehydrogenase revealed by single-molecule kinetics (2004), J. Am. Chem. Soc., 126, 6914-6922.
[Baldwin 2002] Baldwin, J.; Farajallah, A.M.; Malmquist, N.A.; Rathod, P.K.; Phillips, M.A. Malarial dihydroorotate dehydrogenase. Substrate and inhibitor specificity (2002), J. Biol. Chem., 277, 41827-41834.
[Baldwin 2005] Baldwin, J.; Michnoff, C.H.; Malmquist, N.A.; White, J.; Roth, M.G.; Rathod, P.K.; Phillips, M.A. High-throughput screening for potent and selective inhibitors of Plasmodium falciparum dihydroorotate dehydrogenase (2005), J. Biol. Chem., 280, 21847-21853.
[Takashima 2002] Takashima, E.; Inaoka, D.K.; Osanai, A.; Nara, T.; Odaka, M.; Aoki, T.; Inaka, K.; Harada, S.; Kita, K. Characterization of the dihydroorotate dehydrogenase as a soluble fumarate reductase in Trypanosoma cruzi (2002), Mol. Biochem. Parasitol., 122, 189-200.
[Hansen 2004] Hansen, M.; Le Nours, J.; Johansson, E.; Antal, T.; Ullrich, A.; Loffler, M.; Larsen, S. Inhibitor binding in a class 2 dihydroorotate dehydrogenase causes variations in the membrane-associated N-terminal domain (2004), Protein Sci., 13, 1031-1042.
[Fagan 2006] Fagan, R.L.; Nelson, M.N.; Pagano, P.M.; Palfey, B.A. Mechanism of flavin reduction in class 2 dihydroorotate dehydrogenases (2006), Biochemistry, 45, 14926-14932.
[Zameitat 2006] Zameitat, E.; Gojkovic, Z.; Knecht, W.; Piskur, J.; Loeffler, M. Biochemical characterization of recombinant dihydroorotate dehydrogenase from the opportunistic pathogenic yeast Candida albicans (2006), FEBS J., 273, 3183-3191.
[Baumgartner 2006] Baumgartner, R.; Walloschek, M.; Kralik, M.; Gotschlich, A.; Tasler, S.; Mies, J.; Leban, J. Dual binding mode of a novel series of DHODH inhibitors (2006), J. Med. Chem., 49, 1239-1247.
[Heikkilä 2007] Heikkilä, T.; Ramsey, C.; Davies, M.; Galtier, C.; Stead, A.M.W.; Johnson, A.P.; Fishwick, C.W.G.; Boa, A.N.; McConkey, G.A. Design and synthesis of potent inhibitors of the malaria parasite dihydroorotate dehydrogenase (2007), J. Med. Chem., 50, 186-191.
[Small 2006] Small, Y.A.; Guallar, V.; Soudackov, A.V.; Hammes-Schiffer, S. Hydrogen bonding pathways in human dihydroorotate dehydrogenase (2006), J. Phys. Chem. B, 110, 19704-19710.
[Zameitat 2007] Zameitat, E.; Freymark, G.; Dietz, C.D.; Loeffler, M.; Boelker, M. Functional expression of human dihydroorotate dehydrogenase (DHODH) in pyr4 mutants of Ustilago maydis allows target validation of DHODH inhibitors in vivo (2007), Appl. Environ. Microbiol., 73, 3371-3379.
[Malmquist 2008] Malmquist, N.A.; Gujjar, R.; Rathod, P.K.; Phillips, M.A. Analysis of flavin oxidation and electron-transfer inhibition in Plasmodium falciparum dihydroorotate dehydrogenase (2008), Biochemistry, 47, 2466-2475.
[Walse 2008] Walse, B.; Dufe, V.; Svensson, B.; Fritzson, I.; Dahlberg, L.; Khairoullina, A.; Wellmar, U.; Al-Karadaghi, S. The structures of human dihydroorotate dehydrogenase with and without inhibitor reveal conformational flexibility in the inhibitor and substrate binding sites (2008), Biochemistry, 47, 8929-8936.
[Fagan 2009] Fagan, R.L.; Palfey, B.A. Roles in binding and chemistry for conserved active site residues in the class 2 dihydroorotate dehydrogenase from Escherichia coli (2009), Biochemistry, 48, 7169-7178.
[Kow 2009] Kow, R.L.; Whicher, J.R.; McDonald, C.A.; Palfey, B.A.; Fagan, R.L. Disruption of the proton relay network in the class 2 dihydroorotate dehydrogenase from Escherichia coli (2009), Biochemistry, 48, 9801-9809.
[Deguchi 2008] Deguchi, M.; Kishino, J.; Hattori, M.; Furue, Y.; Yamamoto, M.; Mochizuki, I.; Iguchi, M.; Hirano, Y.; Hojou, K.; Nagira, M.; Nishitani, Y.; Okazaki, K.; Yasui, K.; Arimura, A. Suppression of immunoglobulin production by a novel dihydroorotate dehydrogenase inhibitor, S-2678 (2008), Eur. J. Pharmacol., 601, 163-170.
[Patel 2008] Patel, V.; Booker, M.; Kramer, M.; Ross, L.; Celatka, C.; Kennedy, L.; Dvorin, J.; Duraisingh, M.; Sliz, P.; Wirth, D.; Clardy, J. Identification and characterization of small molecule inhibitors of Plasmodium falciparum dihydroorotate dehydrogenase (2008), J. Biol. Chem., 283, 35078-35085.
[Deng 2009] Deng, X.; Gujjar, R.; El Mazouni, F.; Kaminsky, W.; Malmquist, N.A.; Goldsmith, E.J.; Rathod, P.K.; Phillips, M.A. Structural plasticity of malaria dihydroorotate dehydrogenase allows selective binding of diverse chemical scaffolds (2009), J. Biol. Chem., 284, 26999-27009.
[Davies 2009] Davies, M.; Heikkila, T.; McConkey, G.; Fishwick, C.; Parsons, M.; Johnson, A. Structure-based design, synthesis, and characterization of inhibitors of human and Plasmodium falciparum dihydroorotate dehydrogenases (2009), J. Med. Chem., 52, 2683-2693.
[Baumann 2009] Baumann, P.; Mandl-Weber, S.; Vรถlkl, A.; Adam, C.; Bumeder, I.; Oduncu, F.; Schmidmaier, R. Dihydroorotate dehydrogenase inhibitor A771726 (leflunomide) induces apoptosis and diminishes proliferation of multiple myeloma cells (2009), Mol. Cancer Ther., 8, 366-375.
[Ojha 2010] Ojha, P.K.; Roy, K. Chemometric modeling, docking and in silico design of triazolopyrimidine-based dihydroorotate dehydrogenase inhibitors as antimalarials (2010), Eur. J. Med. Chem., 45, 4645-4656.
[Hail 2010] Hail, N.; Chen, P.; Kepa, J.J.; Bushman, L.R.; Shearn, C. Dihydroorotate dehydrogenase is required for N-(4-hydroxyphenyl)retinamide-induced reactive oxygen species production and apoptosis (2010), Free Radic. Biol. Med., 49, 109-116.
[Phillips 2010] Phillips, M.A.; Rathod, P.K. Plasmodium dihydroorotate dehydrogenase: a promising target for novel anti-malarial chemotherapy (2010), Infect. Disord. Drug Targets, 10, 226-239.
[Booker 2010] Booker, M.L.; Bastos, C.M.; Kramer, M.L.; Barker, R.H.; Skerlj, R.; Sidhu, A.B.; Deng, X.; Celatka, C.; Cortese, J.F.; Guerrero Bravo, J.E.; Crespo Llado, K.N.; Serrano, A.E.; Angulo-Barturen, I.; Jimenez-Diaz, M.B.; Viera, S.; Garuti, H.; Wittlin, S.; Papastogiannidis, P.; Lin, J.W.; Janse, C.J.; Khan, S.M. Novel inhibitors of Plasmodium falciparum dihydroorotate dehydrogenase with anti-malarial activity in the mouse model (2010), J. Biol. Chem., 285, 33054-33064.
[Gujjar 2009] Gujjar, R.; Marwaha, A.; El Mazouni, F.; White, J.; White, K.L.; Creason, S.; Shackleford, D.M.; Baldwin, J.; Charman, W.N.; Buckner, F.S.; Charman, S.; Rathod, P.K.; Phillips, M.A. Identification of a metabolically stable triazolopyrimidine-based dihydroorotate dehydrogenase inhibitor with antimalarial activity in mice (2009), J. Med. Chem., 52, 1864-1872.
[Schaefer 2010] Schaefer, C.h.M.; Schaefer, M.K.; Loefflerr, M. Region-specific distribution of dihydroorotate dehydrogenase in the rat central nervous system points to pyrimidine de novo synthesis in neurons (2010), Nucleosides Nucleotides Nucleic Acids, 29, 476-481.
[Couto 2011] Couto, S.G.; Cristina Nonato, M.; Costa-Filho, A.J. Site directed spin labeling studies of Escherichia coli dihydroorotate dehydrogenase N-terminal extension (2011), Biochem. Biophys. Res. Commun., 414, 487-492.
[Bedingfield 2012] Bedingfield, P.T.; Cowen, D.; Acklam, P.; Cunningham, F.; Parsons, M.R.; McConkey, G.A.; Fishwick, C.W.; Johnson, A.P. Factors influencing the specificity of inhibitor binding to the human and malaria parasite dihydroorotate dehydrogenases (2012), J. Med. Chem., 55, 5841-5850.
[Hortua Triana 2012] Hortua Triana, M.A.; Huynh, M.H.; Garavito, M.F.; Fox, B.A.; Bzik, D.J.; Carruthers, V.B.; Loeffler, M.; Zimmermann, B.H. Biochemical and molecular characterization of the pyrimidine biosynthetic enzyme dihydroorotate dehydrogenase from Toxoplasma gondii (2012), Mol. Biochem. Parasitol., 184, 71-81.
[Hegewald 2013] Hegewald, J.; Gross, U.; Bohne, W. Identification of dihydroorotate dehydrogenase as a relevant drug target for 1-hydroxyquinolones in Toxoplasma gondii (2013), Mol. Biochem. Parasitol., 190, 6-15.
[Hey-Mogensen 2014] Hey-Mogensen, M.; Goncalves, R.L.; Orr, A.L.; Brand, M.D. Production of superoxide/H2O2 by dihydroorotate dehydrogenase in rat skeletal muscle mitochondria (2014), Free Radic. Biol. Med., 72, 149-155.
[Zhu 2015] Zhu, J.; Han, L.; Diao, Y.; Ren, X.; Xu, M.; Xu, L.; Li, S.; Li, Q.; Dong, D.; Huang, J.; Liu, X.; Zhao, Z.; Wang, R.; Zhu, L.; Xu, Y.; Qian, X.; Li, H. Design, synthesis, X-ray crystallographic analysis, and biological evaluation of thiazole derivatives as potent and selective inhibitors of human dihydroorotate dehydrogenase (2015), J. Med. Chem., 58, 1123-1139.
[Munier-Lehmann 2015] Munier-Lehmann, H.; Lucas-Hourani, M.; Guillou, S.; Helynck, O.; Zanghi, G.; Noel, A.; Tangy, F.; Vidalain, P.O.; Janin, Y.L. Original 2-(3-alkoxy-1H-pyrazol-1-yl)pyrimidine derivatives as inhibitors of human dihydroorotate dehydrogenase (DHODH) (2015), J. Med. Chem., 58, 860-877.
[Stocks 2014] Stocks, P.A.; Barton, V.; Antoine, T.; Biagini, G.A.; Ward, S.A.; ONeill, P.M. Novel inhibitors of the Plasmodium falciparum electron transport chain (2014), Parasitology, 141, 50-65.
[Nonato 2019] Nonato, M.C.; de Padua, R.A.P.; David, J.S.; Reis, R.A.G.; Tomaleri, G.P.; DMuniz Pereira, H.; Calil, F.A. Structural basis for the design of selective inhibitors for Schistosoma mansoni dihydroorotate dehydrogenase (2019), Biochimie, 158, 180-190 .
[Petrovic 2020] Petrovic, M.; Roschger, C.; Chaudary, S.; Zierer, A.; Mladenovic, M.; Jakovljevic, K.; Markovic, V.; Botta, B.; Joksovic, M. Potent human dihydroorotate dehydrogenase inhibitory activity of new quinoline-4-carboxylic acids derived from phenolic aldehydes synthesis, cytotoxicity, lipophilicity and molecular docking studies (2020), Bioorg. Chem., 105, 104373 .
[Calil 2019] Calil, F.A.; David, J.S.; Chiappetta, E.R.C.; Fumagalli, F.; Mello, R.B.; Leite, F.H.A.; Castilho, M.S.; Emery, F.S.; Nonato, M.C. Ligand-based design, synthesis and biochemical evaluation of potent and selective inhibitors of Schistosoma mansoni dihydroorotate dehydrogenase (2019), Eur. J. Med. Chem., 167, 357-366 .
[Garavito 2019] Garavito, M.F.; Narvaez-Ortiz, H.Y.; Pulido, D.C.; Loeffler, M.; Judelson, H.S.; Restrepo, S.; Zimmermann, B.H. Phytophthora infestans dihydroorotate dehydrogenase is a potential target for chemical control - a comparison with the enzyme from Solanum tuberosum (2019), Front. Microbiol., 10, 1479 .
[Matsubayashi 2019] Matsubayashi, M.; Inaoka, D.; Komatsuya, K.; Hatta, T.; Kawahara, F.; Sakamoto, K.; Hikosaka, K.; Yamagishi, J.; Sasai, K.; Shiba, T.; Harada, S.; Tsuji, N.; Kita, K. Novel characteristics of mitochondrial electron transport chain from Eimeria tenella (2019), Genes (Basel), 10, 29 .
[Hartuti 2021] Hartuti, E.D.; Sakura, T.; Tagod, M.S.O.; Yoshida, E.; Wang, X.; Mochizuki, K.; Acharjee, R.; Matsuo, Y.; Tokumasu, F.; Mori, M.; Waluyo, D.; Shiomi, K.; Nozaki, T.; Hamano, S.; Shiba, T.; Kita, K.; Inaoka, D.K. Identification of 3,4-dihydro-2H,6H-pyrimido[1,2-c][1,3]benzothiazin-6-imine derivatives as novel selective inhibitors of Plasmodium falciparum dihydroorotate dehydrogenase (2021), Int. J. Mol. Sci., 22, 7236 .
[Madak 2018] Madak, J.; Cuthbertson, C.; Miyata, Y.; Tamura, S.; Petrunak, E.; Stuckey, J.; Han, Y.; He, M.; Sun, D.; Showalter, H.; Neamati, N. Design, synthesis, and biological evaluation of 4-quinoline carboxylic acids as inhibitors of dihydroorotate dehydrogenase (2018), J. Med. Chem., 61, 5162-5186 .
[Rodriguez 2020] Rodriguez, J.M.O.; Krupinska, E.; Wacklin-Knecht, H.; Knecht, W. Preparation of human dihydroorotate dehydrogenase for interaction studies with lipid bilayers (2020), Nucleosides Nucleotides Nucleic Acids, 39, 1306-1319 .